A KEGG ortholog group

## Functional classification
  KEGG Orthology (KO) > Brite Hierarchies > Protein families: genetic information processing > Ubiquitin system
  KEGG Orthology (KO) > Brite Hierarchies > Protein families: signaling and cellular processes > Lectins
  Ubiquitin system > Ubiquitin ligases (E3) > Multi subunit type E3 > SCF complex > Target recognizing subunit (F-box)
  Lectins > F-box lectins

This ortholog is F-box protein 44.
KEGG ortholog K10103
Symbol: FBXO44

## Genes in model organisms
  Homo sapiens (human): FBXO44
  Mus musculus (house mouse): Fbxo44
  Rattus norvegicus (rat): Fbxo44

## References
  Glenn KA et al. Diversity in tissue expression, substrate binding, and SCF complex formation for a lectin family of ubiquitin ligases. J Biol Chem 283:12717-29 (2008) PMID:18203720
